Text mining of the figure suggests these Homo sapiens genes: FAS, NLRP3, RIPK1, FADD, MDM2, GSDMD

Caption: A schematic illustrating the five major protein complexes involved in PCD pathways—FADDosome, RIPoptosome, inflammasome, apoptosome and PIDDosome. It highlights their composition and roles in activating key caspases and downstream effectors. FADDosome: composed of Fas receptor, FADD and caspase-8. The DD of Fas binds to FADD, which recruits and activates caspase-8 via its DED, thereby initiating extrinsic apoptosis. RIPoptosome: formed by RIPK1, FADD and caspase-8. The RIPK1 kinase domain (KD) and DD facilitate complex formation, leading to caspase-8 activation and subsequent apoptosis, or necroptosis if caspase-8 is inhibited. Inflammasome: a multiprotein platform consisting of NLRP3, ASC and caspase-1. The PYD of NLRP3 interacts with ASC, which in turn recruits caspase-1 via its CARD. Activated caspase-1 processes IL-1β, IL-18 and GSDMD, driving pyroptosis and inflammation. Apoptosome: consists of Apaf-1, cytochrome c and caspase-9. Upon release from the mitochondria, cytochrome c binds Apaf-1, inducing apoptosome assembly. This activates caspase-9, which subsequently activates caspases-3 and -7 to execute intrinsic apoptosis. PIDDosome: composed of PIDD, RAIDD and caspase-2. PIDD recruits RAIDD via DD interactions, which then activates caspase-2 via CARD. Caspase-2 activation modulates apoptosis and DNA damage responses by interacting with substrates such as MDM2
Paper: Caspases as master regulators of programmed cell death: apoptosis, pyroptosis and beyond. So Hee Dho, et al. Exp Mol Med. 2025 Jun;57(6). PMC12229594, F3
Pathway figure: Regulating cell death through caspase domain interactions
